Reaction: H(+) (MNXM1) [side 1] + ADP (MNXM40333) [side 1] + Amylose (MNXM727744) [side 1] + phosphate (MNXM9) [side 1] = ATP (MNXM3) [side 1] + Amylose (MNXM727744) [side 2] + H2O (WATER) [side 1]
Mass and charge balanced. Transport between compartments.
Compounds:
- H(+) (MNXM1; mnx:PROTON), H, charge 1, SMILES [H+]
- ADP (MNXM40333; chebi:456216), C10H12N5O10P2, charge -3, SMILES NC1=NC=NC2=C1N=CN2[C@@H]1O[C@H](COP(=O)([O-])OP(=O)([O-])[O-])[C@@H](O)[C@H]1O
- Amylose (MNXM727744; seedM:cpd11735), C6H10O5*2, charge 0, SMILES [*]O[C@H]1O[C@H](CO)[C@@H]([*])[C@H](O)[C@H]1O
- phosphate (MNXM9; chebi:43474), HO4P, charge -2, SMILES [H]OP(=O)([O-])[O-]
- ATP (MNXM3; chebi:30616), C10H12N5O13P3, charge -4, SMILES NC1=NC=NC2=C1N=CN2[C@@H]1O[C@H](COP(=O)([O-])OP(=O)([O-])OP(=O)([O-])[O-])[C@@H](O)[C@H]1O
- H2O (WATER; mnx:WATER), H2O, charge 0, SMILES [H]O[H]

The same reaction in each source database:
- ModelSEED: H2O [inside] + ATP [inside] + Amylose [outside] = ADP [inside] + Phosphate [inside] + H+ [inside] + Amylose [inside]

Names: 1,4-alpha-D-glucan transport via ABC system (periplasm); 1,4-alpha-D-glucan transport via ABC system; 14GLUCANabcpp

Source identifiers: ModelSEED rxn07923
MetaNetX MNXR135685
